4-amino-4-deoxy-alpha-L-arabinose undecaprenyl phosphate biosynthesis in Salmonella paratyphi B (strain ATCC BAA-1250 / SPB7)

Class: Glycolipid biosynthesis

Sub-pathway: 4-amino-4-deoxy-alpha-L-arabinose undecaprenyl phosphate from UDP-4-deoxy-4-formamido-beta-L-arabinose and undecaprenyl phosphate
Step 1 of 2: Undecaprenyl-phosphate 4-deoxy-4-formamido-L-arabinose transferase, gene arnC (SPAB_00683), UniProt A9N5B3, EC 2.4.2.53
  UDP-4-deoxy-4-formamido-beta-L-arabinose + di-trans,octa-cis-undecaprenyl phosphate = 4-deoxy-4-formamido-alpha-L-arabinopyranosyl di-trans,octa-cis-undecaprenyl phosphate + UDP [RHEA:27722]
  Location: Cell inner membrane; Multi-pass membrane protein
  Function: Catalyzes the transfer of 4-deoxy-4-formamido-L-arabinose from UDP to undecaprenyl phosphate. The modified arabinose is attached to lipid A and is required for resistance to polymyxin and cationic antimicrobial peptides.
  Evidence for the pathway: by sequence model
Step 2 of 2: Probable 4-deoxy-4-formamido-L-arabinose-phosphoundecaprenol deformylase ArnD, gene arnD (SPAB_00681), UniProt A9N5B1, EC 3.5.1.n3
  4-deoxy-4-formamido-alpha-L-arabinopyranosyl di-trans,octa-cis-undecaprenyl phosphate + H2O = 4-amino-4-deoxy-alpha-L-arabinopyranosyl di-trans,octa-cis-undecaprenyl phosphate + formate [RHEA:27734]
  Function: Catalyzes the deformylation of 4-deoxy-4-formamido-L-arabinose-phosphoundecaprenol to 4-amino-4-deoxy-L-arabinose-phosphoundecaprenol. The modified arabinose is attached to lipid A and is required for resistance to polymyxin and cationic antimicrobial peptides.
  Evidence for the pathway: by sequence model
